EPHA3: pathway-derived functional interactions
Reactome functional interaction network. Organism: Homo sapiens.

EPHA3 acts on [activation] CBL, CDK5, RHOA.
EPHA3 is acted on by [activation, same complex, same reaction, shared input] BLK, FGR, FYN, HCK, LCK, LYN, SRC, YES1.
EPHA3 is acted on by [expression control] EP300.
EPHA3 is functionally linked, without direction, to [same complex, shared input] CRK, EFNA1, EFNA2, EFNA3, EFNA4, EFNA5, NGEF.
EPHA3 is functionally linked, without direction, to [same complex] ADAM10.
EPHA3 is functionally linked, without direction, to [shared input] EFNB1, EFNB2, EFNB3, EPHA1, EPHA10, EPHA2, EPHA4, EPHA5, EPHA6, EPHA7, EPHA8, EPHB1, EPHB2, EPHB3, EPHB4, EPHB6.